Organism: Homo sapiens
Source: CORUM
Cell line: HL-60 cells; COS cells
Purification: fluorescence technology
Reference: PMID 7585950

Subunits (2):
- SELP (selectin P): P-selectin
- SELPLG (selectin P ligand): P-selectin glycoprotein ligand 1

Complex: SELP-SELPLG complex
After inflammatory and thrombogenic challenges, P-selectin (SELP) rapidly translocates to the cell surface and binds to P-selectin glycoprotein ligand 1 (SELPLG; PSGL-1), which mediates leukocyte tethering and rolling of leukocytes on stimulated endothelial cells, as well as heterotypic aggregation between activated platelets and leukocytes. Inhibition of tyrosine sulfation on SELPLG blocks the formation of the SELP-SELPLG complex. Existence of the SELP-SELPLG complex has also been demonstrated in PMID: 17632516.
Synonyms: P-selectin-P-selectin glycoprotein ligand 1 complex
Functions: plasma membrane; inflammatory response; leukocyte cell-cell adhesion; positive regulation of leukocyte tethering or rolling
Drugs: Using surface plasmon resonance experiments in human serum, it was shown that crizanlizumab inhibits the formation of the SELP-SELPLG complex (PMID: 27959701).
